MNXR189420: taurine dehydrogenase

Reaction: AH2 (MNXM1105763) + sulfoacetaldehyde (MNXM434) + NH4(+) (MNXM729302) = taurine (MNXM282) + A (MNXM35) + H2O (WATER)
Not balanced or not checked.
Compounds:
- AH2 (MNXM1105763; chebi:17499), H4*, charge 0, SMILES [H][*]([H])([H])[H]
- sulfoacetaldehyde (MNXM434; chebi:58246), C2H3O4S, charge -1, SMILES O=CCS(=O)(=O)[O-]
- NH4(+) (MNXM729302; chebi:28938), H4N, charge 1, SMILES [H][N+]([H])([H])[H]
- taurine (MNXM282; chebi:507393), C2H7NO3S, charge 0, SMILES [NH3+]CCS(=O)(=O)[O-]
- A (MNXM35; chebi:13193), H4*, charge 0, SMILES [H][*]([H])([H])[H]
- H2O (WATER; mnx:WATER), H2O, charge 0, SMILES [H]O[H]
EC numbers: 1.4.99.2 (taurine dehydrogenase)

The same reaction in each source database:
- Rhea 18709: taurine + A + H2O = sulfoacetaldehyde + AH2 + NH4(+)
